Tprn (MGI:MGI:2139535)
Organism: Mus musculus
Type: Gene Ontology causal activity model

Annotated activities:
- Tprn acts causally upstream of or within auditory receptor cell stereocilium organization [genetic interaction: PMID 30380417]
- Tprn acts causally upstream of or within sensory perception of sound [mutant phenotype: PMID 30380417]
- Tprn has protein binding; input Grxcr2 [physical interaction: PMID 30380417]
Other statements:
- Tprn (located in stereocilium base (part of auditory epithelial supporting cell)) [direct assay: PMID 30380417]
- Tprn (located in stereocilium base (part of auditory hair cell)) [direct assay: PMID 28209736]